# mmu-miR-367-3p

Organism: Mus musculus
Source: miRTarBase
Content: experimentally tested microRNA to target interactions; genes are those of the organism named

Repressed targets with strong evidence (1):
- Irak4 (interleukin-1 receptor-associated kinase 4): Luciferase reporter assay, qRT-PCR, Western blot (site UAACAUGGUAGCAUAGUGCAAUG, UAACAUGGUAGCAUAACAUGGCG); PMID 26552593

Weak evidence from HITS-CLIP, PMID 19536157 (1):
Stk10

Weak evidence from HITS-CLIP, PMID 21258322 (4):
Il5ra, Uba1y, Zfp300, Zfp970

Weak evidence from HITS-CLIP, PMID 23142080 (7):
Btg2, Cd69, Chm, Gm5148, Tagap, Tagap1, Zpbp

Weak evidence from HITS-CLIP, PMID 25083871 (4):
Cpeb1, Ncam2, Rhbdl3, Timcc
